Organism: Rattus norvegicus (Rat)

Sub-pathway: dUMP from dCTP (dUTP route)
Step 2 of 2: Deoxyuridine 5'-triphosphate nucleotidohydrolase, gene Dut, UniProt P70583, EC 3.6.1.23
  dUTP + H2O = dUMP + diphosphate + H(+) [RHEA:10248]
  Cofactors: Mg(2+)
  Location: Cytoplasm. Nucleus
  Evidence for the pathway: by similarity

Pathway: dUMP biosynthesis (pyrimidine metabolism) in Rattus norvegicus (Rat).
